MEP1B
Organism: Homo sapiens
Identifier: Q16820
Protein name: Meprin A subunit beta

Regulation collected from pathway and interaction resources:
- PRKACA (cAMP-dependent protein kinase catalytic subunit alpha) acts on MEP1B [HPRD, PhosphoPoint; PMID 8939981]
- PRKCA (Protein kinase C alpha type) inhibits MEP1B [HPRD, PhosphoSite, SIGNOR, phosphoELM; PMID 12941954]
- PRKCB (Protein kinase C beta type) inhibits MEP1B [HPRD, PhosphoSite, SIGNOR, phosphoELM; PMID 12941954]
- PRKCD (Protein kinase C delta type) inhibits MEP1B [HPRD, PhosphoPoint, PhosphoSite, SIGNOR, iPTMnet, phosphoELM; PMID 12941954]
- Signalling regulators without a cited paper, each acts on MEP1B: PRKCE, PRKCG [HPRD, PhosphoSite, phosphoELM]
- Phosphorylation at Ser687 by PRKCA [HPRD, PhosphoSite, SIGNOR, phosphoELM; PMID 12941954]; PRKCD [HPRD, KEA, PhosphoSite, SIGNOR, phosphoELM; PMID 12941954]; PRKCB [HPRD, PhosphoSite, SIGNOR, phosphoELM; PMID 12941954]; PRKCG [HPRD, PhosphoSite, phosphoELM]; PRKCE [HPRD, PhosphoSite, phosphoELM]
- Binding partners, no direction known: MEP1A [HINT, HPRD; PMID 8262185, 8760356]; MEP1B [DIP, HINT, HPRD; PMID 22988105, 12399461, 27180358, 33782129, 34073350]

Intercellular roles and location: cell surface, cell surface enzyme, ecm, ecm regulator, extracellular, intracellular, plasma membrane, plasma membrane transmembrane, secreted, transmembrane, transmembrane predicted